A lipid-related gene of Arabidopsis thaliana (LIPID MAPS Proteome Database).

EC Number: 1.3.1.94
Catalytic Activity: Ditrans,polycis-dolichol + NADP(+) = ditrans,polycis-polyprenol + NADPH.
Function: Plays a key role in early steps of protein N-linked glycosylation by being required for the conversion of polyprenol into dolichol. Dolichols are required for the synthesis of dolichol-linked monosaccharides and the oligosaccharide precursor used for N-glycosylation. Acts as a polyprenol reductase that promotes the reduction of the alpha-isoprene unit of polyprenols into dolichols in a NADP-dependent mechanism (By similarity). {ECO:0000250}.
Pathway: Protein modification; protein glycosylation.
Similarity: Belongs to the steroid 5-alpha reductase family. Polyprenol reductase subfamily. {ECO:0000305}.
Subcellular Location: Endoplasmic reticulum membrane {ECO:0000250}; Multi-pass membrane protein {ECO:0000250}.
Reactome pathways: Androgen biosynthesis; Metabolism of steroid hormones and vitamin D; Synthesis of Dolichyl-phosphate; Synthesis of substrates in N-glycan biosythesis
GO function: oxidoreductase activity, acting on the CH-CH group of donors (IEA)
GO process: lipid metabolic process (IEA); protein glycosylation (IEA)
GO component: endoplasmic reticulum (IEA); integral component of membrane (IEA)
Domains: 3-oxo-5-alpha-steroid 4-dehydrogenase, C-terminal

The entry described above is AT1G72590, 3-oxo-5-alpha-steroid 4-dehydrogenase family protein (Arabidopsis thaliana).